# Bifunctional ATP-dependent dihydroxyacetone kinase/FAD-AMP lyase (cyclizing) (gene DAK, UniProt Q3LXA3, HMDBP02553, locus 11q12.2); also called ATP-dependent dihydroxyacetone kinase, DHA kinase, FAD-AMP lyase (cyclic FMN forming), FAD-AMP lyase (cyclizing), FMN cyclase, Glycerone kinase

Organism: Homo sapiens
Type: enzyme
EC: 2.7.1.28, 2.7.1.29, 4.6.1.15
General function: Carbohydrate transport and metabolism
Specific function: Catalyzes both the phosphorylation of dihydroxyacetone and of glyceraldehyde, and the splitting of ribonucleoside diphosphate-X compounds among which FAD is the best substrate.
Domains: Dak1 (PF02733), Dak2 (PF02734)

## Reactions
reaction R01011 (experimental data)
FAD = Adenosine monophosphate + riboflavin cyclic-4',5'-phosphate (experimental data)

## Associated metabolites
Dihydroxyacetone phosphate; Dihydroxyacetone; Adenosine triphosphate; ADP; Glyceraldehyde; Glyceraldehyde 3-phosphate; FAD; Adenosine monophosphate

## Pathways
Glycerolipid metabolism (map00561); RIG-I-like receptor signaling pathway (map04622)

## Gene Ontology
Biological process: innate immune response; glycerol metabolic process
Cellular component: cytosol
Function: glycerone kinase activity; catalytic activity; binding; transferase activity; transferase activity, transferring phosphorus-containing groups; kinase activity; nucleoside binding; purine nucleoside binding; adenyl nucleotide binding; adenyl ribonucleotide binding; atp binding
Molecular function: glycerone kinase activity; FAD-AMP lyase (cyclizing) activity; ATP binding; metal ion binding; triokinase activity
Process: polyol metabolic process; alcohol metabolic process; small molecule metabolic process; metabolic process; alditol metabolic process; glycerol metabolic process

## References
PMID 14702039, PMID 15489334, PMID 16289032